The Glycerol Uptake (GUP) or Membrane-bound Acyl Transferase (MBOAT) Family (TC 2.A.50)
============================================================

Transporter Classification Database family. Class 2: Electrochemical Potential-driven Transporters; subclass 2.A: Porters (uniporters, symporters, antiporters).

Yeast can use glycerol both as a carbon source and as an osmolyte. In Saccharomyces cerevisiae, glycerol has been reported to be actively taken up via two electrogenic H+ symporters, GUP1 (YGL084c) and GUP2 (YPL189w). These proteins were the first characterized members in a family of polytopic integral membrane proteins from fungi, animals and bacteria. Several of the bacterial proteins have been implicated in extracellular polysaccharide modification. One such protein, DltB (TC# 2.A.50.2.1; P39580) has been implicated in the transport of activated D-alanine across the bacterial cytoplasmic membrane for biosynthesis of D-alanine lipoteichoic acid. It is possible that proteins implicated in polysaccharide modification serve a similar role. Most of these proteins are of between 450 and 610 aas in length and exhibit 8-10 putative TMSs. One protein (spO09758) from Schizosaccharomyces pombe is half sized, having only 231aas with 4-5 putative TMSs. These proteins are members of the membrane-bound O acyl transferase (MBOAT) family.

The Bacillus subtilis dlt operon (D-alanyl-lipoteichoic acid) is responsible for D-alanine esterification of both lipoteichoic acid (LTA) and wall teichoic acid (WTA). The dlt operon contains five genes, dltA-dltE. Insertional inactivation of dltA-dltD results in complete absence of D-alanine in both LTA and WTA. Based on protein sequence similarity with the Lactobacillus casei dlt gene products (Heaton and Neuhaus, 1992), dltA may encode the D-alanine-D-alanyl carrier protein ligase (Dcl) and dltC the D-alanyl carrier protein (Dcp). The products of dltB and dltD are concerned with the transport of activated D-alanine through the membrane and the final incorporation of D-alanine into LTA. The hydropathy profiles of the DltB and DltD suggest a transmembrane location for the former and an amino-terminal signal peptide for the latter (Perego et al., 1995).

Gup1 homologues of S. cerevisiae and Trypanosoma brucei are glycosyl phosphatidylinositol (GPI) remodelases (Jaquenoud et al., 2008; Ghugtyal et al., 2007). Lipids of Trypanosoma brucei undergo lipid remodelling, whereby longer fatty acids on the glycerol are replaced by myristate (C14:0). A similar process occurs on GPI proteins of Saccharomyces cerevisiae where Per1p first deacylates and Gup1p subsequently reacylates the anchor lipid, thus replacing a shorter fatty acid by C26:0 (Ghugtyal et al., 2007). Heterologous expression of the GUP1 homologue of T. brucei in Δgup1 yeast cells partially normalizes the Δgup1 phenotype and restores the transfer of labelled fatty acids from Coenzyme A to lyso-GPI proteins. Gup1p from T. brucei (tbGup1p) strongly prefers C14:0 and C12:0 over C16:0 and C18:0, whereas yeast Gup1p strongly prefers C16:0 and C18:0. This acyl specificity of tbGup1p closely matches the reported specificity of the reacylation of free lyso-GPI lipids in microsomes of T. brucei. Depletion of tbGup1p in trypanosomes by RNAi drastically reduces the rate of myristate incorporation into the sn-2 position of lyso-GPI lipids. Thus, tbGup1p is involved in the addition of myristate to sn-2 during GPI remodelling in T. brucei and can account for the fatty acid specificity of this process. tbGup1p can act on GPI proteins as well as on GPI lipids. These results and others put into doubt the original claim that GUP1 and GUP2 are glycerol transporters (Bleve et al., 2005; Bosson et al., 2006; Ferreira et al., 2006).

Mammalian glycerol uptake/transporter 1 (Gup1), a homolog of Saccharomyces cerevisiae Gup1, is predicted to be a member of the membrane-bound O-acyltransferase family and is highly homologous to mammalian hedgehog acyltransferase, known as Skn, the homolog of the Drosophila skinny hedgehog gene product. Although mammalian Gup1 has a sequence conserved among the membrane-bound O-acyltransferase family, the histidine residue in the motif that is indispensable to the acyltransferase activity of the family has been replaced with leucine. Abe et al. (2007) cloned Gup1 cDNA from adult mouse lung and examined whether it is involved in the regulation of N-terminal palmitoylation of Sonic hedgehog (Shh). Subcellular localization of mouse Gup1 was indistinguishable from that of mouse Skn. Gup1 and Skn co-localized with endoplasmic reticulum markers, suggesting that these two molecules interact with overlapped targets. Ectopic expression of Gup1 with full-length Shh in cells lacking endogenous Skn showed no hedgehog acyltransferase activity. On the other hand, Gup1 interfered with the palmitoylation of Shh catalyzed by endogenous Skn in COS7 and NSC34. Gup1 may thus be a negative regulator of N-terminal palmitoylation of Shh and may contribute to the variety of biological actions of Shh (Abe et al., 2007). MBOAT7 is anchared to endomembranes by a 6 TMS domain, and it functions in remodeling the acyl chain compositions of endomembranes (Caddeo et al. 2019).

Membrane-bound O-acyltransferases (MBOATs) are a superfamily of integral transmembrane enzymes that are found in all kingdoms of life. In bacteria, MBOATs modify protective cell-surface polymers while in vertebrates, some MBOAT enzymes - such as acyl-coenzyme A:cholesterol acyltransferase and diacylglycerol acyltransferase 1 - are responsible for lipid biosynthesis or phospholipid remodelling. Other MBOATs, including porcupine, hedgehog acyltransferase and ghrelin acyltransferase, catalyse essential lipid modifications of secreted proteins such as Wnt, hedgehog and ghrelin, respectively. Many MBOAT proteins are important drug targets. Ma et al. 2018 presented crystal structures of DltB, an MBOAT responsible for the D-alanylation of cell-wall teichoic acid, both alone and in complex with the D-alanyl donor protein DltC. DltB contains a ring of 11 peripheral transmembrane helices, which shield a highly conserved extracellular structural funnel extending into the middle of the lipid bilayer. The conserved catalytic histidine residue is located at the bottom of this funnel and is connected to the intracellular DltC through a narrow tunnel. Mutation of either the catalytic histidine or the DltC-binding site of DltB abolishes the D-alanylation of lipoteichoic acid and sensitizes B. subtilis to cell-wall stress, which suggests cross-membrane catalysis involving the tunnel. Structure-guided sequence comparisons among DltB and vertebrate MBOATs reveal a conserved structural core and suggests that MBOATs from different organisms have similar catalytic mechanisms.

The protein, porcupine (2.A.50.3.1 and 2), is a palmiteoyl transferase, known to acylate regulatory proteins such as Wnt. It also regulates certain channel proteins. For example it regulates the AMPA/TARP complex in a TARP-dependent manner (Kato and Witkin 2018).

Diacylglycerol O-acyltransferase 1, DGAT1 or AGRP1, of 488 aas and 9 TMSs, has been structurally solved by cryoEM (Wang et al. 2020). It synthesizes triacylglycerides and is required for dietary fat absorption and fat storage in humans. DGAT1 belongs to the membrane-bound O-acyltransferase (MBOAT) superfamily, members of which are found in all kingdoms of life and are involved in the acylation of lipids and proteins. Wang et al. 2020 addressed how human DGAT1 and other mammalian members of the MBOAT family recognize their substrates and catalyse their reactions. They revealed the structure of human DGAT1 in complex with oleoyl-CoA. Each DGAT1 protomer has nine TMSs, eight of which form a conserved structural fold, the MBOAT fold. It forms a hollow chamber in the membrane that encloses highly conserved catalytic residues. The chamber has separate entrances for each of the two substrates, fatty acyl-CoA and diacylglycerol. DGAT1 exists as either a homodimer or a homotetramer, and the two forms have similar enzymatic activities. The N terminus of DGAT1 interacts with the neighbouring protomer, and these interactions are required for enzymatic activity (Wang et al. 2020).

The transport reaction proposed to be catalyzed by GUP1 is:

Glycerol (out) + H+ (out) → glycerol (in) + H+ (in)

The transport reaction proposed to be catalyzed by DltB is:

DctC-alanine (in) + Teichoic acid (out) → Alanyl-teichoic acid (out) + DctC (in)